Pathway figure: The TRIM family in the TGFB signaling pathway in GI cancer
Paper: Exploring the Mechanisms, Biomarkers, and Therapeutic Targets of TRIM Family in Gastrointestinal Cancer. Chunyan Weng, et al. Drug Des Devel Ther. 2024;18(NA). PMC11626976, F5
Automatic matches of the figure's words to Homo sapiens gene names (unchecked): TRIM25, SMAD2, SMAD4, SMAD3, TRIM47, CCL15

Caption: The role of the TRIM family in the TGF-β signaling pathway in GI cancer. Upon TGF-β activation, TGFBR1 phosphorylates the SMAD2/3 complex, facilitating its association with SMAD4. This complex translocates into the nucleus to modulate targeted gene expression. TRIM proteins, such as TRIM25 and TRIM47, play crucial roles in TGF-β signaling pathway modulation. TRIM25 enhances TGF-β signaling pathway activity by promoting the phosphorylation of SMAD2/3. Conversely, TRIM47 negatively regulates TGF-β-Smad signaling by enhancing the ubiquitination and subsequent degradation of Smad4
